EC 2.5.1.114: tRNA(Phe) (4-demethylwyosine(37)-C(7)) aminocarboxypropyltransferase

Other names: tRNA-yW synthesizing enzyme-2
Class: Transferases (EC 2.-.-.-) > Transferring alkyl or aryl groups, other than methyl groups (EC 2.5.-.-) > Transferring alkyl or aryl groups, other than methyl groups (EC 2.5.1.-)
Reaction catalysed:
- 4-demethylwyosine(37) in tRNA(Phe) + S-adenosyl-L-methionine = 4-demethyl-7-[(3S)-3-amino-3-carboxypropyl]wyosine(37) in tRNA(Phe) + S-methyl-5'-thioadenosine + H(+)
Rhea reactions: 4-demethylwyosine(37) in tRNA(Phe) + S-adenosyl-L-methionine = 4-demethyl-7-[(3S)-3-amino-3-carboxypropyl]wyosine(37) in tRNA(Phe) + S-methyl-5'-thioadenosine + H(+) (RHEA:36355)
Comments:
- The enzyme, which is found in all eukaryotes and in the majority of Euryarchaeota (but not in the Crenarchaeota), is involved in the hypermodification of the guanine nucleoside at position 37 of tRNA leading to formation of assorted wye bases.
- This modification is essential for translational reading-frame maintenance.
- The eukaryotic enzyme is involved in biosynthesis of the tricyclic base wybutosine, which is found only in tRNA(Phe).
Pathways recorded on its proteins:
- tRNA modification; wybutosine-tRNA(Phe) biosynthesis (10)

Swiss-Prot proteins (12 in 12 organisms):
- Arabidopsis thaliana (Mouse-ear cress): At4g04670 (Q8W4K1)
- Bos taurus (Bovine): TYW2 (Q58D65)
- Danio rerio (Zebrafish) (Brachydanio rerio): tyw2 (Q0P466)
- Homo sapiens (Human): TYW2 (Q53H54)
- Macaca fascicularis (Crab-eating macaque) (Cynomolgus monkey): TYW2 (Q4R3U8)
- Methanocaldococcus jannaschii (strain ATCC 43067 / DSM 2661 / JAL-1 / JCM 10045 / NBRC 100440) (Methanococcus jannaschii): taw2 (Q58952)
- Mus musculus (Mouse): Tyw2 (Q8BG71)
- Oryza sativa subsp. japonica (Rice): Os07g0515000 (Q8H4D4)
- Pyrococcus horikoshii (strain ATCC 700860 / DSM 12428 / JCM 9974 / NBRC 100139 / OT-3): taw2 (O58523)
- Rattus norvegicus (Rat): Tyw2 (Q4V8B8)
- Saccharomyces cerevisiae (strain ATCC 204508 / S288c) (Baker's yeast): TRM12 (Q04235)
- Schizosaccharomyces pombe (strain 972 / ATCC 24843) (Fission yeast): trm12 (Q09832)
